ARL4D (Homo sapiens): relations recorded in Comparative Toxicogenomics Database
This database curates links between chemicals and genes. Its gene-to-gene pairs are inferred by rule, often only because both genes are linked to the same chemical, so the cited papers may not show a direct effect.

ARL4D has its state changed by AQP7 [PMID 11972053, 32406909]; AQP9 [PMID 11972053, 19341753, 32406909]; AS3MT [PMID 28537708, 32406909]; CTSL [PMID 23968587, 32406909]; GSTO1 [PMID 16930657, 32406909]; PNP [PMID 12928150, 19248796, 32406909]; SLCO1B1 [PMID 16479312, 32406909].
ARL4D is affected by 17beta-estradiol [PMID 23019147, 25321415, 31614463]; 2,3,7,8-tetrachlorodibenzodioxine [PMID 19465110, 19770486, 21632981, 25975270, 26290441]; 5-aza-2'-deoxycytidine [PMID 17908484]; CGP 52608 [PMID 28238834]; Delta(9)-tetrahydrocannabinol [PMID 29691375]; Lactic Acid [PMID 30851411]; Licochalcone B [PMID 33647349]; N(alpha)-methyl-L-tryptophan [PMID 31054353]; N-methyl-4-phenylpyridinium [PMID 24810058]; Vitamin E [PMID 19244175]; acrylamide [PMID 32763439]; aflatoxin B1 [PMID 27153756]; antimycin A [PMID 33512557]; aristolochic acid A [PMID 33212167]; arsenite(3-) [PMID 32406909]; azoxystrobin [PMID 33512557]; benzo[a]pyrene [PMID 27901495]; bisphenol A [PMID 29275510, 32145629, 32156529]; butanal [PMID 26079696]; cadmium atom [PMID 35301059]; caffeine [PMID 35688186]; cobalt dichloride [PMID 19376846]; cyclosporin A [PMID 25562108, 27989131]; diethylstilbestrol [PMID 19371625]; formaldehyde [PMID 17938736].
ARL4D is affected by methylisothiazolinone [PMID 31629900]; mifepristone [PMID 17584828]; nickel atom [PMID 25583101]; paracetamol [PMID 21420995, 26690555, 29067470, 30723492, 33387578]; quercetin [PMID 21632981]; rotenone [PMID 33512557]; trichostatin A [PMID 28542535]; urethane [PMID 28818685]; valproic acid [PMID 17292431, 25979313].
ARL4D is in a complex with G3BP1; RORA.